Oxidative phosphorylation in Beta vulgaris (Sugar beet)

Class: Energy metabolism

Member: Cytochrome c oxidase subunit 1, gene COX1, UniProt P24794, EC 7.1.1.9
  4 Fe(II)-[cytochrome c] + O2 + 8 H(+)(in) => 4 Fe(III)-[cytochrome c] + 2 H2O + 4 H(+)(out) [RHEA:11436]
  Cofactors: heme, Cu cation
  Location: Mitochondrion inner membrane; Multi-pass membrane protein
  Function: Component of the cytochrome c oxidase, the last enzyme in the mitochondrial electron transport chain which drives oxidative phosphorylation. The respiratory chain contains 3 multisubunit complexes succinate dehydrogenase (complex II, CII), ubiquinol-cytochrome c oxidoreductase (cytochrome b-c1 complex, complex III, CIII) and cytochrome c oxidase (complex IV, CIV), that cooperate to transfer electrons derived from NADH and succinate to molecular oxygen, creating an electrochemical gradient over the inner membrane that drives transmembrane transport and the ATP synthase. Cytochrome c oxidase is the component of the respiratory chain that catalyzes the reduction of oxygen to water. Electrons originating from reduced cytochrome c in the intermembrane space (IMS) are transferred via the dinuclear copper A center (CU(A)) of subunit 2 and heme A of subunit 1 to the active site in subunit 1, a binuclear center (BNC) formed by heme A3 and copper B (CU(B)). The BNC reduces molecular oxygen to 2 water molecules using 4 electrons from cytochrome c in the IMS and 4 protons from the mitochondrial matrix.
  Evidence for the pathway: by similarity
